SynGO synapse annotation of Atp8a1
Organism: Rattus norvegicus
Type: Gene Ontology causal activity model
Rationale: ATPase, aminophospholipid transporter (APLT), class I, type 8A, member 1(Atp8a1) is a vandate-sensitive phosphointermediate-type (P-type) ATPase enriched in purified synaptic vesicles.. Experimental description: not specified in the study - reference to PMID: 1845915: "Synaptosomes were prepared from rat cerebral cortex".
Gene products: Atp8a1

Annotated activities:
1. activity of Atp8a1 [cell fractionation, mass spectrometry: PMID 23622064]
   occurs in: synaptic vesicle membrane (part of cerebral hemisphere) [PMID 23622064]